Kinetic measurements of one enzymatic reaction
Ovis aries: 21-hydroxysteroid dehydrogenase (NADP+) (EC 1.1.1.151). Source: The 21-Hydroxysteroid Dehydrogenases of Liver. A NICOTINAMIDE ADENINE DINUCLEOTIDE PHOSPHATE DEHYDROGENASE AND TWO NICOTINAMIDE ADENINE DINUCLEOTIDE DEHYDROGENASES (PMID 14253469).
  - forward direction; tissue liver; rate law Michaelis-Menten; pH 5.9, 30 °C; kcat 0.002167 s^-1, concentration(21-Dehydro-11-deoxycorticosterone) 9.1e-05 to 0.000731 M, Km(21-Dehydro-11-deoxycorticosterone) 0.000118 M, concentration(unknown compound) 0.019 mg/ml, concentration(NADPH) 0.00018 M

Reaction: H+ + NADPH + 21-Dehydro-11-deoxycorticosterone <-> NADP+ + 11-Deoxycorticosterone (SABIO-RK)